Pathway: isopentenyl diphosphate biosynthesis via DXP pathway
Organism: Gluconacetobacter diazotrophicus (strain ATCC 49037 / DSM 5601 / CCUG 37298 / CIP 103539 / LMG 7603 / PAl5)

Class: Isoprenoid biosynthesis

Sub-pathway: isopentenyl diphosphate from 1-deoxy-D-xylulose 5-phosphate
Step 3 of 6: 4-diphosphocytidyl-2-C-methyl-D-erythritol kinase, gene ispE (GDI0728), UniProt A9HAC0, EC 2.7.1.148
  4-CDP-2-C-methyl-D-erythritol + ATP = 4-CDP-2-C-methyl-D-erythritol 2-phosphate + ADP + H(+) [RHEA:18437]
  Function: Catalyzes the phosphorylation of the position 2 hydroxy group of 4-diphosphocytidyl-2C-methyl-D-erythritol.
  Evidence for the pathway: by sequence model
Step 5 of 6: 4-hydroxy-3-methylbut-2-en-1-yl diphosphate synthase (flavodoxin), gene ispG (GDI1913), UniProt A9HJ48, EC 1.17.7.3
  (2E)-4-hydroxy-3-methylbut-2-enyl diphosphate + oxidized [flavodoxin] + H2O + 2 H(+) = 2-C-methyl-D-erythritol 2,4-cyclic diphosphate + reduced [flavodoxin] [RHEA:43604]
  Cofactors: [4Fe-4S] cluster
  Function: Converts 2C-methyl-D-erythritol 2,4-cyclodiphosphate (ME-2,4cPP) into 1-hydroxy-2-methyl-2-(E)-butenyl 4-diphosphate.
  Evidence for the pathway: by sequence model
